dopachrome tautomerase
KEGG ortholog K01827
Symbol: DCT
EC: 5.3.3.12

[Reactions catalysed]
* L-Dopachrome <=> 5,6-Dihydroxyindole-2-carboxylate (R03673)

[Pathways]
* Tyrosine metabolism (map00350)
* Metabolic pathways (map01100)
* Melanogenesis (map04916)

[Diseases]
* Oculocutaneous albinism (H00168)

[Functional classification]
* Enzymes > 5. Isomerases > 5.3  Intramolecular oxidoreductases > 5.3.3  Transposing C=C bonds > 5.3.3.12  L-dopachrome isomerase

[Genes in model organisms]
* Homo sapiens (human): DCT
* Mus musculus (house mouse): Dct
* Rattus norvegicus (rat): Dct
* Danio rerio (zebrafish): dct

[Cross-references]
* GO: 0004167

[References]
* Bouchard B et al. Molecular characterization of a human tyrosinase-related-protein-2 cDNA. Patterns of expression in melanocytic cells. Eur J Biochem 219:127-34 (1994) PMID:8306979
